PHC1 mutation
KEGG variant 1911v1, Homo sapiens
Type: Loss of function
Gene: PHC1  polyhomeotic homolog 1

## Variations
- mutations; OmimVar: 602978

## Networks
- Epigenetic regulation by Polycomb complexes (nt06523)

## Diseases
- Primary microcephaly (H00269)

## References
- Awad S et al. Mutation in PHC1 implicates chromatin remodeling in primary microcephaly pathogenesis. Hum Mol Genet 22:2200-13 (2013) PMID:23418308
